Regulon: PhsR regulon
Species: Vibrio harveyi ATCC BAA-1116
Database: RegPrecise 3
Biological process: Thiosulfate reduction
Effector: Thiosulfate
Regulator family: LuxR
Regulator locus tag: VIBHAR_02672
Regulog: PhsR - Vibrionales
Regulator type: Transcription factor
Regulation mode: activator
Size: 2 genes in 2 operons
Method: comparative genomics reconstruction; positions are relative to the first gene's start codon

Regulated operons:
Operon sirA
  Site: ATTATTGTGGGAAACCACAATATC at -215 (score 7.3)
  sirA (VIBHAR_02674): Predicted sulfide reductase, catalytic and NADH- and FAD-binding subunit
Operon phsR
  Site: GATATTGTGGTTTCCCACAATAAT at -1904 (score 7.2)
  phsR (VIBHAR_02672): Thiosulfate reduction response regulator protein PhsR, LuxR family
